Selenocysteinyl-tRNA(Sec) biosynthesis in Pseudoalteromonas atlantica (strain T6c / ATCC BAA-1087)

Class: Aminoacyl-tRNA biosynthesis

Sub-pathway: L-seryl-tRNA(Sec) from L-serine and tRNA(Sec)
Step 1 of 1: Serine--tRNA ligase, gene serS (Patl_2456), UniProt Q15T16, EC 6.1.1.11
  tRNA(Ser) + L-serine + ATP = L-seryl-tRNA(Ser) + AMP + diphosphate + H(+) [RHEA:12292]
  tRNA(Sec) + L-serine + ATP = L-seryl-tRNA(Sec) + AMP + diphosphate + H(+) [RHEA:42580]
  Location: Cytoplasm
  Function: Catalyzes the attachment of serine to tRNA(Ser). Is also able to aminoacylate tRNA(Sec) with serine, to form the misacylated tRNA L-seryl-tRNA(Sec), which will be further converted into selenocysteinyl-tRNA(Sec).
  Evidence for the pathway: by sequence model
